Pathway figure: Sub-lethal oxidative stress induces lysosome biogenesis via a lysosomal membrane permeabilization-cathepsin-caspase 3-transcription factor EB-dependent pathway
Paper: Sub-lethal oxidative stress induces lysosome biogenesis via a lysosomal membrane permeabilization-cathepsin-caspase 3-transcription factor EB-dependent pathway. San Min Leow, et al. Oncotarget. 2017 Mar 7;8(10):16170-16189. PMC5369955, F9
Automatic matches of the figure's words to Homo sapiens gene names (unchecked): TFEB, NEU1, LAMP2, CTSB, CTSL, LAMP1

Caption: We propose that caspase 3-dependent activation of TFEB might be a protective mechanism from cellular aging through activation of chaperone-mediated or selective autophagy following an increase in lysosome biogenesis in absence of autophagic flux.
